Regulator: ARID1B (AT-rich interaction domain 1B)
Species: Homo sapiens
Database: CollecTRI2
Regulator class: DNA-binding transcription factor
Content: signed links from curated resources and from text mining of abstracts (ExTRI2); counts in brackets are statements of an increase or a decrease

Activated targets (9):
- ARID1A (AT-rich interaction domain 1A): ExTRI2 (2 up, 0 down); PMID 33432679, 27562491
- CTNNB1 (catenin beta 1): ExTRI2 (2 up, 0 down); PMID 26904939, 33443092
- FGFR2 (fibroblast growth factor receptor 2): ExTRI2; PMID 34044070
- GPX3 (glutathione peroxidase 3): ExTRI2; PMID 33949667
- HOXA-AS2 (HOXA cluster antisense RNA 2): ExTRI2; PMID 33683826
- MEST (mesoderm specific transcript): ExTRI2; PMID 33949667
- PIK3CA (phosphatidylinositol-4,5-bisphosphate 3-kinase catalytic subunit alpha): ExTRI2; PMID 34044070
- PVALB (parvalbumin): ExTRI2; PMID 29184203, 33686214
- TP53 (tumor protein p53): ExTRI2 (2 up, 0 down); PMID 35672450, 27737960

Repressed targets (10):
- DLC1 (DLC1 Rho GTPase activating protein): ExTRI2; PMID 33949667
- MIRLET7E (microRNA let-7e): ExTRI2; PMID 21969366
- MDFI (MyoD family inhibitor): ExTRI2; PMID 33949667
- GATA1 (GATA binding protein 1): ExTRI2; PMID 35672450
- MTOR (mechanistic target of rapamycin kinase): ExTRI2 (0 up, 3 down); PMID 36681308
- TLE1 (TLE family member 1, transcriptional corepressor): ExTRI2; PMID 33949667
- ALX4 (ALX homeobox 4): ExTRI2; PMID 33949667
- NANOG (Nanog homeobox): ExTRI2; PMID 34753942
- ENTPD7 (ectonucleoside triphosphate diphosphohydrolase 7): ExTRI2; PMID 27737960
- SOX2 (SRY-box transcription factor 2): ExTRI2; PMID 34753942

Targets with no sign in the literature, given a positive sign by the database's default rules (5):
- ETV5 (ETS variant transcription factor 5): ExTRI2; PMID 35022500
- HOXA3 (homeobox A3): ExTRI2; PMID 33683826
- CDKN2A (cyclin dependent kinase inhibitor 2A): ExTRI2; PMID 27737960
- HMGN3 (high mobility group nucleosomal binding domain 3): ExTRI2; PMID 35022500
- ETV4 (ETS variant transcription factor 4): ExTRI2; PMID 35022500
